H2-K1|H2-D1|H2-Q4|H2-Q7|H2-Q10
Organism: Mus musculus

Receptors in cell-cell communication lists:
- Klra3 (Killer cell lectin-like receptor 3): listed by Baccin 2020; membrane ligand; curators' verdict: correct; KEGG map 04650
- Klra4 (Killer cell lectin-like receptor 4): listed by Baccin 2020; membrane ligand; curators' verdict: correct; KEGG map 04650
- Klra6 (Killer cell lectin-like receptor 6): listed by Baccin 2020; membrane ligand; curators' verdict: correct; KEGG map 04650
- Klra7 (Killer cell lectin-like receptor 7): listed by Baccin 2020; membrane ligand; curators' verdict: correct; KEGG map 04650
- Klra8 (Killer cell lectin-like receptor 8): listed by Baccin 2020; membrane ligand; curators' verdict: correct; KEGG map 04650
- Klre1 (Killer cell lectin-like receptor subfamily E member 1): listed by Baccin 2020; membrane ligand; curators' verdict: correct; KEGG map 04650